Immune network in EOC
Immunity of human epithelial ovarian carcinoma: the paradigm of immune suppression in cancer. Vincent Lavoué, et al. J Transl Med. 2013;11:147-147. PMC3683338, F1

Immune network in EOC. EOC is immunogenic and expresses tumor-associated antigens such as HER2/neu, CA125 and Folate Receptor α. Various immune effectors such as CD8+ T-cells, NK-cells and Vγ9Vδ2T-cells can attack tumor cells, but immunosuppressive crosstalk counteracts the functions of these effector cells. Treg, tolerogenic DC, MDSC, B7-H4+ TAM and non-immune cells such as mesenchymal stem cells and tumor cells themselves halt antitumor activities through cell-cell contacts (CA125/siglec pathway, PD-1 and CTLA-4 immunosuppressive checkpoints) or the production of soluble factors (IL-10, TGF-β, PGE2, MIF, arginase-1, and IDO).
